One lipid class (a kind of Globoside Globo-A), from SwissLipids.
SMILES: CCCCCCCCCCCCC\C=C\[C@@H](O)[C@H](CO[C@@H]1O[C@H](CO)[C@@H](O[C@@H]2O[C@H](CO)[C@H](O[C@H]3O[C@H](CO)[C@H](O)[C@H](O[C@@H]4O[C@H](CO)[C@H](O)[C@H](O[C@@H]5O[C@H](CO)[C@H](O)[C@H](O[C@H]6O[C@H](CO)[C@H](O)[C@H](O)[C@H]6NC(C)=O)[C@H]5O[C@@H]5O[C@@H](C)[C@@H](O)[C@@H](O)[C@@H]5O)[C@H]4NC(C)=O)[C@H]3O)[C@H](O)[C@H]2O)[C@H](O)[C@H]1O)NC([*])=O

Name of this entry: Globoside Globo-A (d18:1(4E)).